MNXR170206: archaeosine synthase

Reaction: 7-cyano-7-carbaguanosine(15) in tRNA + L-glutamine + H2O = archaeosine(15) in tRNA + L-glutamate
Not balanced or not checked.
Compounds:
- 7-cyano-7-carbaguanosine(15) in tRNA (MNXM1090075; rheaG:10371)
- L-glutamine (MNXM37; chebi:58359), C5H10N2O3, charge 0, SMILES NC(=O)CC[C@H]([NH3+])C(=O)[O-]
- H2O (WATER; mnx:WATER), H2O, charge 0, SMILES [H]O[H]
- archaeosine(15) in tRNA (MNXM1090842; rheaG:14170)
- L-glutamate (MNXM741173; chebi:29985), C5H8NO4, charge -1, SMILES [NH3+][C@@H](CCC(=O)[O-])C(=O)[O-]
EC numbers: 2.6.1.97 (archaeosine synthase)

The same reaction in each source database:
- Rhea 54084: 7-cyano-7-carbaguanosine(15) in tRNA + L-glutamine + H2O = archaeosine(15) in tRNA + L-glutamate
